Reaction: Lipoyl-carrier protein E2 (MNXM1089645) + (R)-lipoate (MNXM1371179) + ATP (MNXM3) = diphosphate (MNXM11) + AMP (MNXM728294) + Enzyme N6-(lipoyl)lysine (MNXM741250)
Not balanced or not checked.
Compounds:
- Lipoyl-carrier protein E2 (MNXM1089645; keggC:C22158), H5N*, charge 0, SMILES [H]N([H])[*]([H])([H])[H]
- (R)-lipoate (MNXM1371179; chebi:83088), C8H13O2S2, charge -1, SMILES O=C([O-])CCCC[C@@H]1CCSS1
- ATP (MNXM3; chebi:30616), C10H12N5O13P3, charge -4, SMILES NC1=NC=NC2=C1N=CN2[C@@H]1O[C@H](COP(=O)([O-])OP(=O)([O-])OP(=O)([O-])[O-])[C@@H](O)[C@H]1O
- diphosphate (MNXM11; chebi:33019), HO7P2, charge -3, SMILES [H]OP(=O)([O-])OP(=O)([O-])[O-]
- AMP (MNXM728294; chebi:456215), C10H12N5O7P, charge -2, SMILES NC1=NC=NC2=C1N=CN2[C@@H]1O[C@H](COP(=O)([O-])[O-])[C@@H](O)[C@H]1O
- Enzyme N6-(lipoyl)lysine (MNXM741250; keggC:C15972), C8H14NOS2*, charge 0, SMILES [*]NC(=O)CCCC[C@@H]1CCSS1

The same reaction in each source database:
- KEGG: ATP + (R)-Lipoate + Lipoyl-carrier protein E2 <=> Enzyme N6-(lipoyl)lysine + AMP + Diphosphate

Names: [lipoyl-carrier protein E2]-L-lysine:(R)-lipoate ligase (AMP-forming); lipoate--protein ligase
EC numbers: 6.3.1.20 (lipoate--protein ligase)
Source identifiers: KEGG R12449
MetaNetX MNXR163853
